Schematics of neural circuit involved in phototaxis behavior
Anatomy and Neural Pathways Modulating Distinct Locomotor Behaviors in Drosophila Larva. Swetha B. M. Gowda, et al. Biology (Basel). 2021 Feb;10(2):90. PMC7910854, F8

Schematics of neural circuit involved in phototaxis behavior. (A) Larval schematic showing head sweep behavior (B) Neural circuit showing phototaxis pathway, which mediate head sweep or turning behavior in response to low and intense light, respectively (adapted and modified from [,]).

Automatic matches of the figure's words to Homo sapiens gene names (unchecked): TRPA1, WNK3, PDF
